A drug

Properties
  Formula: C24H31N3OS
  Exact mass: 409.2188
  Mol weight: 409.5874

Efficacy
  Antipsychotic

Class
  Neuropsychiatric agent
  DG03200  Antipsychotic agent
  DG01905  Phenothiazine antipsychotics

This drug is Butaperazine (USAN).
KEGG drug D02642

Classification
  Anatomical Therapeutic Chemical (ATC) classification > N NERVOUS SYSTEM > N05 PSYCHOLEPTICS > N05A ANTIPSYCHOTICS > N05AB Phenothiazines with piperazine structure > N05AB09 Butaperazine
  Drug groups > Neuropsychiatric agent > DG03200  Antipsychotic agent > DG01905  Phenothiazine antipsychotics > DG00880  Butaperazine

Comment
  Phenothiazine derivative
  ATC code: N05AB09
  Chemical structure group: DG00880

Cross-references
  CAS: 653-03-2
  PubChem: 17396812
  LigandBox: D02642
  NIKKAJI: J7.078E
